MCP1 (SGD:S000005754)
GO-CAM causal activity model. Organism: Saccharomyces cerevisiae S288C.

Annotated activities:
- MCP1 has no recorded molecular function [GO_REF:0000015]
- MCP1 acts in mitochondrion organization [PMID 23781023]
- MCP1 acts in lipid homeostasis [PMID 23781023]
Other statements:
- MCP1 (located in mitochondrial membrane) [PMID 23781023]
- MCP1 (located in mitochondrial outer membrane) [PMID 23781023]
- MCP1 (located in mitochondrion) [PMID 14562095]